A compound

## Properties
* Formula: C15H12O
* Exact mass: 208.0888
* Mol weight: 208.25

## Reactions
* 1-Phenanthrol + CH3-R <=> this compound + R (R05657, EC 2.1.1.-)

## Pathways
* Polycyclic aromatic hydrocarbon degradation (map00624)
* Microbial metabolism in diverse environments (map01120)

Name of this compound: 1-Methoxyphenanthrene
KEGG compound C11433

## Cross-references
* CAS: 834-99-1
* PubChem: 13605
* ChEBI: 27753
* NIKKAJI: J101.757H
